Regulon: CadR-PbrR regulon
Species: Rhizobium leguminosarum bv. viciae 3841
Database: RegPrecise 3
Biological process: Lead resistance; Cadmium resistance
Effector: Lead ion, (Pb2+); Cadmium, ion (Cd2+)
Regulator family: MerR
Regulator locus tag: RL4263
Regulog: CadR-PbrR - Rhizobiales
Regulator type: Transcription factor
Regulation mode: activator
Size: 1 genes in 1 operons
Method: comparative genomics reconstruction; positions are relative to the first gene's start codon

Regulated operons:
Operon cadA
  Site: CACCTCTAGTCGCTAGAGGAT at -58 (score 6.3)
  cadA (RL4262): Lead, cadmium, zinc and mercury transporting ATPase (EC 3.6.3.3)
